# TRPC1-STIM1-ORAI1 complex

Organism: Homo sapiens

## Subunits
Catenin delta-2 (CTNND2, UniProt Q9UQB3). Functions as a transcriptional activator when bound to ZBTB33 (By similarity). May be involved in neuronal cell adhesion and tissue morphogenesis and integrity by regulating adhesion molecules.
Calcium release-activated calcium channel protein 1 (ORAI1, UniProt Q96D31). Ca(2+) release-activated Ca(2+) (CRAC) channel subunit which mediates Ca(2+) influx following depletion of intracellular Ca(2+) stores and channel activation by the Ca(2+) sensor, STIM1. CRAC channels are the main pathway for Ca(2+) influx in T-cells and promote the immune response to pathogens by activating the transcription factor NFAT.
Short transient receptor potential channel 1 (TRPC1, UniProt P48995). Thought to form a receptor-activated non-selective calcium permeant cation channel. Probably is operated by a phosphatidylinositol second messenger system activated by receptor tyrosine kinases or G-protein coupled receptors. Seems to be also activated by intracellular calcium store depletion